Automatic matches of the figure's words to Homo sapiens gene names (unchecked): HLA-DRB1, ME1, ME2

Caption: Roles of malyl-CoA/β-methylmalyl-CoA lyases and malyl-CoA lyase/thioesterases (red) in different acetate assimilation pathways: the methylaspartate cycle in H. hispanica (A), the glyoxylate cycle in Haloferax volcanii (B), and the ethylmalonyl-CoA pathway in R. sphaeroides (C).
Paper: Malate Synthase and β-Methylmalyl Coenzyme A Lyase Reactions in the Methylaspartate Cycle in Haloarcula hispanica. Farshad Borjian, et al. J Bacteriol. 2017 Feb 15;199(4):e00657-16. PMC5287404, F4
Pathway figure: Roles of malyl-CoA/Beta-methylmalyl-CoA lyases and malyl-CoA lyase/thioesterases (red) in different acetate assimilation pathways: the methylaspartate cycle in H
